Curated chemical-gene interactions, Comparative Toxicogenomics Database (part 21 of 41)
Organism: Mus musculus

- iodopravadoline inhibits the reaction [1,1-dimethylbutyl-1-deoxy-Delta(9)-THC inhibits the reaction [the compound results in increased expression of NOS2 mRNA]] (PMID 32949586)
- [Methionine deficiency co-treated with Choline deficiency co-treated with the compound] affects the expression of NOS2 mRNA (PMID 31678261)
- [Methionine deficiency co-treated with Choline deficiency co-treated with the compound co-treated with cyanoginosin LR] results in increased expression of NOS2 protein (PMID 34416350)
- [mifobate co-treated with Methionine deficiency co-treated with Choline deficiency co-treated with the compound] results in increased expression of NOS2 mRNA (PMID 31678261)
- MRI-1867 inhibits the reaction [the compound results in increased expression of NOS2 protein] (PMID 31454063)
- [NG-Nitroarginine Methyl Ester co-treated with the compound] results in increased expression of NOS2 mRNA (PMID 34375928)
- [Plant Extracts co-treated with Cholesterol, Dietary co-treated with the compound] affects the expression of NOS2 mRNA (PMID 32923658)
- Plant Oils inhibits the reaction [the compound results in increased expression of NOS2 mRNA] (PMID 30597221)
- Quercetin inhibits the reaction [the compound results in increased expression of NOS2 mRNA] (PMID 24465016)
- Resveratrol inhibits the reaction [the compound results in increased expression of NOS2 mRNA] (PMID 26423427)
- Rimonabant inhibits the reaction [the compound results in increased expression of NOS2] (PMID 30910812)
- Rosiglitazone affects the reaction [[Methionine deficiency co-treated with Choline deficiency co-treated with the compound] affects the expression of NOS2 mRNA] (PMID 31678261)
- [Streptozocin co-treated with the compound] results in increased expression of NOS2 mRNA (PMID 33484791)
- 4-(4-(3-adamantan-1-ylureido)cyclohexyloxy)benzoic acid inhibits the reaction [the compound results in decreased expression of NOS3 mRNA] (PMID 25724490)
- NOS3 gene mutant form results in increased susceptibility to the compound (PMID 12947532)
- Quercetin inhibits the reaction [the compound results in decreased expression of NOS3 mRNA] (PMID 27260466)
- Resveratrol inhibits the reaction [the compound results in decreased expression of NOS3 mRNA] (PMID 27260466)
- Thioctic Acid inhibits the reaction [the compound results in decreased expression of NOS3 mRNA] (PMID 27260466)
- 3,4,3',4'-tetrachlorobiphenyl inhibits the reaction [the compound results in increased expression of NOX4 mRNA] (PMID 19467301)
- 4-(4-(3-adamantan-1-ylureido)cyclohexyloxy)benzoic acid inhibits the reaction [the compound results in increased expression of NOX4 protein] (PMID 25724490)
- [Cadmium co-treated with the compound] results in increased expression of NOX4 protein (PMID 36084736)
- [Streptozocin co-treated with the compound] results in decreased expression of NOX4 mRNA (PMID 29127188)
- [Streptozocin co-treated with the compound] results in increased expression of NOX4 protein (PMID 35961541)
- [Cholesterol deficiency co-treated with the compound] results in decreased expression of NPC1L1 mRNA (PMID 18356535)
- [the compound co-treated with Dietary Sucrose] results in decreased expression of NPC1L1 mRNA (PMID 30722647)
- [Dietary Sucrose co-treated with the compound co-treated with bisphenol A co-treated with Diethylhexyl Phthalate co-treated with Tetrachlorodibenzodioxin co-treated with 2,4,5,2',4',5'-hexachlorobiphenyl] results in decreased expression of NPC1L1 mRNA (PMID 30722647)
- [the compound co-treated with Dietary Sucrose] results in decreased expression of NPC2 mRNA (PMID 28433925)
- PYCARD gene mutant form inhibits the reaction [the compound results in decreased expression of NPHS2 mRNA] (PMID 24508291)
- [[Cadmium Chloride results in increased abundance of Cadmium] which co-treated with the compound] results in increased expression of NPPA protein (PMID 30912652)
- [Cadmium co-treated with the compound] results in increased expression of NPPA mRNA (PMID 34875320)
- [the compound co-treated with Dietary Sucrose] results in increased expression of NPPB protein (PMID 26042203)
- scutellarin inhibits the reaction [[Streptozocin co-treated with the compound] results in increased expression of NPPB protein] (PMID 34610774)
- [Streptozocin co-treated with the compound] results in increased expression of NPPB protein (PMID 34610774)
- 3,4,3',4'-tetrachlorobiphenyl inhibits the reaction [the compound results in increased expression of NPR2 mRNA] (PMID 19467301)
- Rimonabant inhibits the reaction [the compound results in increased expression of NPR3 mRNA] (PMID 19030233)
- [the compound co-treated with perfluorooctane sulfonic acid] results in increased expression of NQO1 mRNA (PMID 32979393)
- Escin inhibits the reaction [the compound results in decreased expression of NQO1 protein] (PMID 36905866)
- Exenatide inhibits the reaction [the compound results in increased expression of NQO1 mRNA] (PMID 30253173)
- nuciferine inhibits the reaction [the compound results in decreased expression of NQO1 protein] (PMID 38006352)
- [omaveloxolone analog co-treated with Streptozocin co-treated with the compound] results in increased activity of NQO1 protein (PMID 32410268)
- omaveloxolone analog promotes the reaction [[Streptozocin co-treated with the compound] results in increased expression of NQO1 mRNA] (PMID 32410268)
- [omaveloxolone co-treated with Streptozocin co-treated with the compound] results in increased activity of NQO1 protein (PMID 32410268)
- omaveloxolone promotes the reaction [[Streptozocin co-treated with the compound] results in increased expression of NQO1 mRNA] (PMID 32410268)
- [perfluorohexanesulfonic acid co-treated with the compound co-treated with Dietary Carbohydrates] results in increased expression of NQO1 mRNA (PMID 32991729)
- [perfluorooctane sulfonic acid co-treated with the compound co-treated with Dietary Carbohydrates] results in increased expression of NQO1 mRNA (PMID 32991729)
- scutellarin inhibits the reaction [[Streptozocin co-treated with the compound] results in decreased expression of NQO1 mRNA] (PMID 34610774)
- [[sodium arsenite results in increased abundance of Arsenic] which co-treated with the compound] results in decreased expression of NQO1 mRNA (PMID 31238026)
- [Streptozocin co-treated with the compound] results in decreased expression of NQO1 mRNA (PMID 34610774)
- [Streptozocin co-treated with the compound] results in increased expression of NQO1 mRNA (PMID 32410268)
- [Tetrachlorodibenzodioxin co-treated with bisphenol A co-treated with 2,4,5,2',4',5'-hexachlorobiphenyl co-treated with Diethylhexyl Phthalate co-treated with the compound] results in decreased expression of NQO1 mRNA (PMID 23756648)
- Zinc deficiency promotes the reaction [the compound results in decreased expression of NQO1 mRNA] (PMID 27370414)
- Zinc deficiency promotes the reaction [the compound results in decreased expression of NQO1 protein] (PMID 27370414)
- Zinc inhibits the reaction [the compound results in decreased expression of NQO1 mRNA] (PMID 27370414)
- Zinc inhibits the reaction [the compound results in decreased expression of NQO1 protein] (PMID 27370414)
- [caffeic acid phenethyl ester co-treated with the compound] results in decreased expression of NR0B2 mRNA (PMID 28223344)
- [the compound co-treated with Streptozocin] results in increased expression of NR0B2 protein (PMID 29382564)
- GW 4064 inhibits the reaction [[caffeic acid phenethyl ester co-treated with the compound] results in decreased expression of NR0B2 mRNA] (PMID 28223344)
- NR0B2 protein results in decreased susceptibility to [the compound co-treated with Fructose] (PMID 29416063)
- NR1H4 protein affects the reaction [the compound results in increased expression of NR0B2 mRNA] (PMID 22540009)
- obeticholic acid inhibits the reaction [the compound results in decreased expression of NR0B2 mRNA] (PMID 35267068)
- Oligosaccharides inhibits the reaction [the compound results in increased expression of NR0B2 mRNA] (PMID 28549616)
- PX-102 inhibits the reaction [the compound results in decreased expression of NR0B2 mRNA] (PMID 35267068)
- [the compound co-treated with Dietary Sucrose] results in decreased expression of NR1D1 mRNA (PMID 28433925)
- 3,4,3',4'-tetrachlorobiphenyl inhibits the reaction [the compound results in increased expression of NR1D2 mRNA] (PMID 19467301)
- acanthoic acid inhibits the reaction [the compound results in decreased expression of NR1H2 mRNA] (PMID 31421115)
- acanthoic acid inhibits the reaction [the compound results in decreased expression of NR1H2 protein] (PMID 31421115)
- [Tetrachlorodibenzodioxin co-treated with bisphenol A co-treated with 2,4,5,2',4',5'-hexachlorobiphenyl co-treated with Diethylhexyl Phthalate] inhibits the reaction [the compound results in increased expression of NR1H2 mRNA] (PMID 23756648)
- acanthoic acid inhibits the reaction [the compound results in decreased expression of NR1H3 mRNA] (PMID 31421115)
- acanthoic acid inhibits the reaction [the compound results in decreased expression of NR1H3 protein] (PMID 31421115)
- [the compound co-treated with Dietary Sucrose] results in increased expression of NR1H3 mRNA (PMID 28433925)
- [Oligosaccharides co-treated with the compound] results in increased expression of NR1H3 protein (PMID 28549616)
- Oligosaccharides promotes the reaction [the compound results in increased expression of NR1H3 mRNA] (PMID 28549616)
- [Tetrachlorodibenzodioxin co-treated with bisphenol A co-treated with 2,4,5,2',4',5'-hexachlorobiphenyl co-treated with Diethylhexyl Phthalate co-treated with the compound] results in increased expression of NR1H3 mRNA (PMID 23756648)
- 3,4,3',4'-tetrachlorobiphenyl inhibits the reaction [the compound results in increased expression of NR1H4 mRNA] (PMID 19467301)
- acanthoic acid inhibits the reaction [the compound results in decreased expression of NR1H4 mRNA] (PMID 31421115)
- acanthoic acid inhibits the reaction [the compound results in decreased expression of NR1H4 protein] (PMID 31421115)
- [the compound co-treated with Dietary Sucrose] affects the reaction [systhane affects the activity of NR1H4 protein] (PMID 36511616)
- [the compound co-treated with Dietary Sucrose] results in increased expression of NR1H4 mRNA (PMID 28433925)
- [the compound co-treated with Streptozocin] results in decreased expression of NR1H4 protein (PMID 29382564)
- the compound deficiency affects the reaction [systhane affects the activity of NR1H4 protein] (PMID 36511616)
- [the compound deficiency co-treated with systhane] results in decreased activity of NR1H4 protein (PMID 36511616)
- the compound promotes the reaction [NR1H4 gene mutant form results in increased abundance of Cholesterol, HDL] (PMID 22540009)
- the compound promotes the reaction [NR1H4 protein binds to SCARB1 intron] (PMID 22540009)
- the compound promotes the reaction [[NR1H4 protein binds to SCARB1 intron] which results in increased expression of SCARB1 mRNA] (PMID 22540009)
- NR1H4 protein affects the reaction [[caffeic acid phenethyl ester co-treated with the compound] results in decreased expression of PACS2 mRNA] (PMID 28223344)
- NR1H4 protein affects the reaction [[caffeic acid phenethyl ester co-treated with the compound] results in decreased expression of SMPD3 mRNA] (PMID 28223344)
- NR1H4 protein affects the reaction [[caffeic acid phenethyl ester co-treated with the compound] results in decreased expression of SMPD4 mRNA] (PMID 28223344)
- NR1H4 protein affects the reaction [[caffeic acid phenethyl ester co-treated with the compound] results in decreased expression of SPTLC2 mRNA] (PMID 28223344)
- NR1H4 protein affects the reaction [[caffeic acid phenethyl ester co-treated with the compound] results in decreased expression of VDAC1 mRNA] (PMID 28223344)
- NR1H4 protein affects the reaction [the compound results in increased expression of SCARB1 mRNA] (PMID 22540009)
- [NR1H4 protein co-treated with the compound] results in increased susceptibility to caffeic acid phenethyl ester (PMID 28223344)
- [[NR1H4 protein co-treated with the compound] results in increased susceptibility to caffeic acid phenethyl ester] which results in increased abundance of Citric Acid (PMID 28223344)
- [[NR1H4 protein co-treated with the compound] results in increased susceptibility to caffeic acid phenethyl ester] which results in increased abundance of Fumarates (PMID 28223344)
- [[NR1H4 protein co-treated with the compound] results in increased susceptibility to caffeic acid phenethyl ester] which results in increased abundance of Ketoglutaric Acids (PMID 28223344)
- [[NR1H4 protein co-treated with the compound] results in increased susceptibility to caffeic acid phenethyl ester] which results in increased abundance of malic acid (PMID 28223344)
- Oligosaccharides inhibits the reaction [the compound results in increased expression of NR1H4 mRNA] (PMID 28549616)
- Oligosaccharides inhibits the reaction [the compound results in increased expression of NR1H4 protein] (PMID 28549616)
- tectorigenin inhibits the reaction [the compound results in decreased expression of NR1H4 mRNA] (PMID 35390440)
- tectorigenin inhibits the reaction [the compound results in decreased expression of NR1H4 protein] (PMID 35390440)
- 3,4,3',4'-tetrachlorobiphenyl inhibits the reaction [the compound results in increased expression of NR1I2 mRNA] (PMID 19467301)
- [bisphenol A co-treated with Tetrachlorodibenzodioxin co-treated with 2,4,5,2',4',5'-hexachlorobiphenyl co-treated with Diethylhexyl Phthalate] affects the reaction [[the compound co-treated with Sucrose] affects the expression of NR1I2 mRNA] (PMID 25909471)
- [the compound co-treated with Dietary Sucrose] results in decreased expression of NR1I2 mRNA (PMID 30722647)
- [the compound co-treated with Sucrose] affects the expression of NR1I2 mRNA (PMID 25909471)
- the compound promotes the reaction [perfluorooctanoic acid results in increased expression of NR1I2 mRNA] (PMID 30711707)
- the compound results in increased expression of and affects the localization of NR1I2 protein (PMID 31132328)
- [the compound co-treated with Dietary Sucrose] results in increased expression of NR1I3 mRNA (PMID 28433925, 30722647)
- [Quercetin co-treated with the compound] affects the expression of NR1I3 mRNA (PMID 23359794)
- [Dietary Sucrose co-treated with the compound] results in decreased expression of NR3C1 mRNA (PMID 32784060)
- Rimonabant inhibits the reaction [the compound results in increased expression of NR3C1 mRNA] (PMID 19030233)
- NR5A2 gene mutant form results in increased susceptibility to the compound (PMID 29515023)
- [NR5A2 gene mutant form results in increased susceptibility to the compound] which results in decreased abundance of Arachidonic Acid analog (PMID 29515023)
- [NR5A2 gene mutant form results in increased susceptibility to the compound] which results in decreased oxidation of Fatty Acids (PMID 29515023)
- [NR5A2 gene mutant form results in increased susceptibility to the compound] which results in increased abundance of 1-oleoyl lysophosphatidylcholine (PMID 29515023)
- [NR5A2 gene mutant form results in increased susceptibility to the compound] which results in increased abundance of Linoleic Acid analog (PMID 29515023)
- [NR5A2 gene mutant form results in increased susceptibility to the compound] which results in increased abundance of Lysophosphatidylcholines (PMID 29515023)
- [NR5A2 gene mutant form results in increased susceptibility to the compound] which results in increased abundance of lysophosphatidylethanolamine (PMID 29515023)
- [NR5A2 gene mutant form results in increased susceptibility to the compound] which results in increased abundance of lysophosphatidylethanolamine analog (PMID 29515023)
- [NR5A2 gene mutant form results in increased susceptibility to the compound] which results in increased abundance of Phosphatidylcholines (PMID 29515023)
- [NR5A2 gene mutant form results in increased susceptibility to the compound] which results in increased abundance of Phosphatidylglycerols (PMID 29515023)
- [NR5A2 gene mutant form results in increased susceptibility to the compound] which results in increased abundance of Phospholipids (PMID 29515023)
- [NR5A2 gene mutant form results in increased susceptibility to the compound] which results in increased abundance of Sphingomyelins (PMID 29515023)
- [Oligosaccharides co-treated with the compound] results in decreased expression of NR5A2 mRNA (PMID 28549616)
- [the compound co-treated with perfluorooctane sulfonic acid] results in decreased expression of N-R5S127 mRNA (PMID 33483757)
- [the compound co-treated with Dietary Sucrose] results in increased expression of NRDC protein (PMID 39910959)
- 3,4,3',4'-tetrachlorobiphenyl inhibits the reaction [the compound results in increased expression of NREP mRNA] (PMID 19467301)
- 4-(4-fluorophenyl)sulfonyl-5-methylthio-2-phenyloxazole analog inhibits the reaction [the compound results in decreased expression of NRF1 mRNA] (PMID 29650965)
- AM 251 inhibits the reaction [the compound results in decreased expression of NRF1 mRNA] (PMID 26847930)
- [the compound co-treated with Resveratrol] results in increased expression of NRF1 mRNA (PMID 29197120)
- 3,4,3',4'-tetrachlorobiphenyl inhibits the reaction [the compound results in increased expression of NRG4 mRNA] (PMID 19467301)
- [the compound co-treated with Dietary Sucrose] results in decreased expression of NSDHL mRNA (PMID 28433925)
- [the compound co-treated with Dietary Sucrose] results in decreased expression of NT5C protein (PMID 39910959)
- [Streptozocin co-treated with the compound] results in increased expression of NT5E mRNA (PMID 29127188)
- Rimonabant affects the reaction [the compound affects the expression of NTN1 protein] (PMID 30910812)
- Rimonabant inhibits the reaction [the compound results in increased expression of NTN1 mRNA] (PMID 30910812)
- Diethylhexyl Phthalate promotes the reaction [[Streptozocin co-treated with the compound] results in increased expression of NTRK1 mRNA] (PMID 33484791)
- [Streptozocin co-treated with the compound co-treated with Diethylhexyl Phthalate] results in increased expression of NTRK1 mRNA (PMID 33484791)
- [Streptozocin co-treated with the compound] results in increased expression of NTRK1 mRNA (PMID 33484791)
- [the compound co-treated with Choline deficiency] results in increased expression of NTRK2 mRNA (PMID 29246445)
- the compound promotes the reaction [the compound results in decreased phosphorylation of NTRK2 protein] (PMID 35863473)
- Ethanol promotes the reaction [the compound results in decreased expression of NTRK2 mRNA] (PMID 35863473)
- Ethanol promotes the reaction [the compound results in increased phosphorylation of NTRK2 protein] (PMID 35863473)
- PANX1 gene mutant form inhibits the reaction [[the compound co-treated with Choline deficiency] results in increased expression of NTRK2 mRNA] (PMID 29246445)
- [the compound co-treated with Dietary Sucrose] results in decreased expression of NUCB1 protein (PMID 39910959)
- [Streptozocin co-treated with the compound] results in decreased expression of NUDT7 mRNA (PMID 29127188)
- [the compound co-treated with Dietary Sucrose] results in decreased expression of NUMA1 protein (PMID 39910959)
- [the compound co-treated with Streptozocin] results in decreased expression of NUS1 mRNA (PMID 33812996)
- [the compound co-treated with Streptozocin] results in decreased expression of NUS1 protein (PMID 33812996)
- NUS1 gene mutant form affects the susceptibility to the compound (PMID 33812996)
- NUS1 gene mutant form promotes the reaction [the compound results in increased abundance of Blood Glucose] (PMID 33812996)
- NUS1 protein inhibits the reaction [[the compound co-treated with Streptozocin] results in decreased expression of PPARGC1A mRNA] (PMID 33812996)
- NUS1 protein inhibits the reaction [[the compound co-treated with Streptozocin] results in decreased expression of SIRT1 mRNA] (PMID 33812996)
- NUS1 protein inhibits the reaction [[the compound co-treated with Streptozocin] results in increased expression of SREBF1 mRNA] (PMID 33812996)
- NUS1 protein inhibits the reaction [[the compound co-treated with Streptozocin] results in increased splicing of XBP1 mRNA] (PMID 33812996)
- [Streptozocin co-treated with the compound co-treated with Diethylhexyl Phthalate] results in increased expression of NYAP1 mRNA (PMID 33484791)
- [the compound co-treated with perfluoro-n-nonanoic acid] results in decreased expression of OBP2A mRNA (PMID 33483757)
- 3-(indol-3-yl)propionic acid inhibits the reaction [the compound results in decreased expression of OCLN mRNA] (PMID 35509122)
- [the compound co-treated with Dextran Sulfate] results in increased expression of OCLN protein (PMID 35439472)
- the compound promotes the reaction [[Gasoline co-treated with Vehicle Emissions] results in decreased expression of OCLN protein] (PMID 31132127)
- ginsenoside Rg3 inhibits the reaction [[Streptozocin co-treated with the compound] results in decreased expression of OCLN protein] (PMID 39579577)
- [methylmercuric chloride co-treated with the compound] results in decreased expression of OCLN mRNA (PMID 39921560)
- nuciferine inhibits the reaction [the compound results in decreased expression of OCLN mRNA] (PMID 33982526)
- obeticholic acid promotes the reaction [[the compound co-treated with Dextran Sulfate] results in increased expression of OCLN protein] (PMID 35439472)
- [Streptozocin co-treated with the compound] results in decreased expression of OCLN protein (PMID 39579577)
- tectorigenin inhibits the reaction [the compound results in decreased expression of OCLN mRNA] (PMID 35390440)
- tectorigenin inhibits the reaction [the compound results in decreased expression of OCLN protein] (PMID 35390440)
- torularhodin inhibits the reaction [the compound results in increased expression of OCLN protein] (PMID 36234935)
- celastrol inhibits the reaction [the compound results in decreased expression of OGDH mRNA] (PMID 35679966)
- [the compound co-treated with Dietary Sucrose] results in increased expression of OGDH protein (PMID 39910959)
- OGG1 results in decreased susceptibility to the compound (PMID 23284747)
- Rimonabant inhibits the reaction [the compound results in increased expression of OPA1 mRNA] (PMID 19030233)
- Diethylhexyl Phthalate inhibits the reaction [[Streptozocin co-treated with the compound] results in increased expression of OPN4 mRNA] (PMID 33484791)
- [Streptozocin co-treated with the compound] results in increased expression of OPN4 mRNA (PMID 33484791)
- torularhodin inhibits the reaction [the compound results in decreased expression of OPTN protein] (PMID 36234935)
- Resveratrol inhibits the reaction [the compound affects the expression of OR2L13 mRNA] (PMID 17086191)
- [the compound co-treated with perfluoro-n-nonanoic acid] results in decreased expression of OR4K15C mRNA (PMID 33483757)
- [the compound co-treated with perfluorooctane sulfonic acid] results in decreased expression of OR4K15C mRNA (PMID 33483757)
- [the compound co-treated with Choline deficiency] results in decreased expression of ORM1 mRNA (PMID 29246445)
- PANX1 gene mutant form promotes the reaction [[the compound co-treated with Choline deficiency] results in decreased expression of ORM1 mRNA] (PMID 29246445)
- Diethylhexyl Phthalate affects the reaction [[Streptozocin co-treated with the compound] results in increased expression of ORM2 mRNA] (PMID 33484791)
- Diethylhexyl Phthalate inhibits the reaction [[Streptozocin co-treated with the compound] results in increased expression of ORM2 mRNA] (PMID 33484791)
- [Streptozocin co-treated with the compound] results in increased expression of ORM2 mRNA (PMID 33484791)
- 3,4,3',4'-tetrachlorobiphenyl inhibits the reaction [the compound results in increased expression of OSBPL1A mRNA] (PMID 19467301)
- 3,4,3',4'-tetrachlorobiphenyl inhibits the reaction [the compound results in increased expression of OSBPL2 mRNA] (PMID 19467301)
- [the compound co-treated with Dietary Sucrose] results in increased expression of OSBPL5 mRNA (PMID 28433925)
- Rimonabant inhibits the reaction [the compound results in increased expression of OSBPL8 mRNA] (PMID 19030233)
- [the compound co-treated with perfluoro-n-nonanoic acid] results in increased expression of OTOP1 mRNA (PMID 33483757)
- [the compound co-treated with Dietary Sucrose] results in increased expression of OXCT1 protein (PMID 39910959)
- 3,4,3',4'-tetrachlorobiphenyl inhibits the reaction [the compound results in increased expression of P2RY1 mRNA] (PMID 19467301)
- [the compound co-treated with Dietary Sucrose] results in decreased expression of P4HB protein (PMID 39910959)
- 3,4,3',4'-tetrachlorobiphenyl inhibits the reaction [the compound results in increased expression of PA2G4 mRNA] (PMID 19467301)
- [Streptozocin co-treated with the compound co-treated with Diethylhexyl Phthalate] results in increased expression of PABPC1L mRNA (PMID 33484791)
- [caffeic acid phenethyl ester co-treated with the compound] results in decreased expression of PACS2 mRNA (PMID 28223344)
- GW 4064 inhibits the reaction [[caffeic acid phenethyl ester co-treated with the compound] results in decreased expression of PACS2 mRNA] (PMID 28223344)
- [N-palmitoylsphingosine co-treated with the compound] results in increased expression of PACS2 mRNA (PMID 28223344)
- ursodoxicoltaurine inhibits the reaction [[N-palmitoylsphingosine co-treated with the compound] results in increased expression of PACS2 mRNA] (PMID 28223344)
- [the compound co-treated with Dietary Sucrose co-treated with 9,10-Dimethyl-1,2-benzanthracene] results in increased expression of PADI6 protein (PMID 39910959)
- 3,4,3',4'-tetrachlorobiphenyl inhibits the reaction [the compound results in increased expression of PAH mRNA] (PMID 19467301)
- [Streptozocin co-treated with the compound] results in increased expression of PAK1 mRNA (PMID 29127188)
- [the compound co-treated with Dietary Sucrose] results in decreased expression of PAKAP protein (PMID 39910959)
- Rimonabant inhibits the reaction [the compound results in increased expression of PAKAP mRNA] (PMID 19030233)
- [the compound co-treated with Choline deficiency] results in increased expression of PANX1 mRNA (PMID 29246445)
- PANX1 gene mutant form affects the susceptibility to [the compound co-treated with Choline deficiency] (PMID 29246445)
- [PANX1 gene mutant form affects the susceptibility to [the compound co-treated with Choline deficiency]] which results in decreased expression of XCL1 protein (PMID 29246445)
- PANX1 gene mutant form inhibits the reaction [[the compound co-treated with Choline deficiency] results in decreased expression of SCARNA6 mRNA] (PMID 29246445)
- PANX1 gene mutant form inhibits the reaction [[the compound co-treated with Choline deficiency] results in decreased expression of SLCO1A4 mRNA] (PMID 29246445)
- PANX1 gene mutant form inhibits the reaction [[the compound co-treated with Choline deficiency] results in increased expression of RCAN1 mRNA] (PMID 29246445)
- PANX1 gene mutant form inhibits the reaction [[the compound co-treated with Choline deficiency] results in increased expression of S100A11 mRNA] (PMID 29246445)
- PANX1 gene mutant form inhibits the reaction [[the compound co-treated with Choline deficiency] results in increased expression of SAA3 mRNA] (PMID 29246445)
- PANX1 gene mutant form inhibits the reaction [[the compound co-treated with Choline deficiency] results in increased expression of SLC17A4 mRNA] (PMID 29246445)
- PANX1 gene mutant form inhibits the reaction [[the compound co-treated with Choline deficiency] results in increased expression of SLC7A7 mRNA] (PMID 29246445)
- PANX1 gene mutant form inhibits the reaction [[the compound co-treated with Choline deficiency] results in increased expression of SLC7A8 mRNA] (PMID 29246445)
- PANX1 gene mutant form inhibits the reaction [[the compound co-treated with Choline deficiency] results in increased expression of TGM2 mRNA] (PMID 29246445)
- PANX1 gene mutant form inhibits the reaction [[the compound co-treated with Choline deficiency] results in increased expression of TIMP1 protein] (PMID 29246445)
- PANX1 gene mutant form inhibits the reaction [[the compound co-treated with Choline deficiency] results in increased expression of TIMP2 protein] (PMID 29246445)
- PANX1 gene mutant form inhibits the reaction [[the compound co-treated with Choline deficiency] results in increased expression of TLR13 mRNA] (PMID 29246445)
- PANX1 gene mutant form inhibits the reaction [[the compound co-treated with Choline deficiency] results in increased expression of TNFSF8 protein] (PMID 29246445)
- PANX1 gene mutant form inhibits the reaction [[the compound co-treated with Choline deficiency] results in increased expression of VIM mRNA] (PMID 29246445)
- PANX1 gene mutant form inhibits the reaction [[the compound co-treated with Choline deficiency] results in increased expression of VNN1 mRNA] (PMID 29246445)
- PANX1 gene mutant form promotes the reaction [[the compound co-treated with Choline deficiency] results in increased expression of SERPINA4-PS1 mRNA] (PMID 29246445)
- 3,4,3',4'-tetrachlorobiphenyl inhibits the reaction [the compound results in increased expression of PAQR7 mRNA] (PMID 19467301)
- carnosol inhibits the reaction [the compound results in increased expression of PARP1 protein modified form] (PMID 34678374)

Compound: Dietary Fats (MeSH D004041)
